Possible Homo sapiens genes, matched automatically to the figure's text: GALE, LAD1, SDHA, NR1H3

Caption: The enzymes that catalyse particular metabolic steps in A. nidulans (white boxes), T. reesei (light grey boxes) and A. niger (dark grey boxes) are indicated. In the oxido-reductive pathway in A. nidulans the product of galactitol oxydation is most likely L-sorbose, while in A. niger and T. reesei this product was characterised as L-xylo-3-hexulose [,]. Unidentified or unconfirmed enzymes are marked with a star. Gene numbers of A. nidulans enzymes: LarA = AN7193, LadA = AN0942, LxrA = AN10169, XdhA = AN9064, XyrA = AN0423, XkiA = AN8790, GalE = AN4957.3, GalD = AN6182.3, GalF = 9148.3, GalG = AN4727.3, PgmB = AN2867.3, XxkA = AN7459. Gene numbers of A. niger enzymes: XyrA = An01g03740, LadB = An16g01710, XhrA = An16g01650, SdhA = An07g01290, HxkA = An02g14380.
Paper: Genetic Interaction of Aspergillus nidulans galR, xlnR and araR in Regulating D-Galactose and L-Arabinose Release and Catabolism Gene Expression. Joanna E. Kowalczyk, et al. PLoS One. 2015;10(11):e0143200. PMC4651341, F1
Pathway figure: Genetic Interaction of Aspergillus nidulans galR, xlnR and araR in Regulating D-Galactose and L-Arabinose Release and Catabolism Gene Expression
